Hydrophilic-Solute-Or-Ion-LT-600Da (cpd29307) in ModelSEED biochemistry

Formed in:
- Hydrophilic-Solute-Or-Ion-LT-600Da [outside] <=> Hydrophilic-Solute-Or-Ion-LT-600Da [inside] (rxn28616)